Arylacetamide deacetylase (gene AADAC, UniProt Q9QZH8, HMDBP12127)

Organism: Rattus norvegicus
EC: 3.-.-.-, 3.1.1.6, 3.5.1.76, 3.1.1.79
Specific function: Displays cellular triglyceride lipase activity in liver, increases the levels of intracellular fatty acids derived from the hydrolysis of newly formed triglyceride stores and plays a role in very low-density lipoprotein assembly (By similarity). Displays serine esterase activity in liver. Deacetylates a variety of arylacetamide substrates, including xenobiotic compounds and procarcinogens, converting them to the primary arylamide compounds and increasing their toxicity.
Domains: Abhydrolase_3 (PF07859)

Associated metabolites
Diacylglycerol

Gene Ontology
Biological process: positive regulation of triglyceride catabolic process; lipid metabolic process
Cellular component: endoplasmic reticulum membrane; integral to membrane
Molecular function: hydrolase activity; deacetylase activity; serine hydrolase activity; triglyceride lipase activity

References
PMID 11481320, PMID 22207054